MNXR138213: Diacylglycerol acyltransferase

Reaction: Rtotalcoa c + Diacylglycerol (homo sapiens) = CoA + Triacylglycerol (homo sapiens)
Not balanced or not checked.

The same reaction in each source database:
- BiGG DGAT (Diacylglycerol acyltransferase): Coenzyme A + Triacylglycerol (homo sapiens) = Rtotal3coa c + Diacylglycerol (homo sapiens)
